Ortholog: GABA permease
KEGG ortholog K11735
Symbol: gabP

## Functional classification
* KEGG Orthology (KO) > Brite Hierarchies > Protein families: signaling and cellular processes > Transporters
* Transporters > Other transporters > Electrochemical potential-driven transporters

## Genes in model organisms
* Escherichia coli K-12 MG1655: gabP
* Bacillus subtilis subsp. subtilis 168: gabP
* Mycobacterium tuberculosis H37Rv: gabP
* Pseudomonas aeruginosa PAO1: gabP

## Cross-references
* COG: COG1113
* TC: 2.A.3.1.4 2.A.3.1.5

## References
* Jack DL et al. The amino acid/polyamine/organocation (APC) superfamily of transporters specific for amino acids, polyamines and organocations. Microbiology 146 ( Pt 8):1797-814 (2000) doi:10.1099/00221287-146-8-1797
* Brechtel CE et al. Substrate specificity of the Escherichia coli 4-aminobutyrate carrier encoded by gabP. Uptake and counterflow of structurally diverse molecules. J Biol Chem 271:783-8 (1996) PMID:8557687
